Reaction: D-Mannosyl-1-phosphoundecaprenol + GDP = GDP-alpha-D-mannose + Undecaprenyl phosphate
Not balanced or not checked.
Compounds:
- D-Mannosyl-1-phosphoundecaprenol (MNXM1094023; biggM:ppm)
- GDP (MNXM1103285; chebi:58189), C10H12N5O11P2, charge -3, SMILES NC1=NC2=C(N=CN2[C@@H]2O[C@H](COP(=O)([O-])OP(=O)([O-])[O-])[C@@H](O)[C@H]2O)C(=O)N1
- GDP-alpha-D-mannose (MNXM1104188; chebi:57527), C16H23N5O16P2, charge -2, SMILES NC1=NC2=C(N=CN2[C@@H]2O[C@H](COP(=O)([O-])OP(=O)([O-])O[C@H]3O[C@H](CO)[C@@H](O)[C@H](O)[C@@H]3O)[C@@H](O)[C@H]2O)C(=O)N1
- Undecaprenyl phosphate (MNXM733031; biggM:udcpp), C55H90O4P, charge -1, SMILES CC(C)=CCCC(C)=CCCC(C)=CCCC(C)=CCCC(C)=CCCC(C)=CCCC(C)=CCCC(C)=CCCC(C)=CCCC(C)=CCCC(C)=CCOP(=O)([O-])O

The same reaction in each source database:
- BiGG: GDP C10H12N5O11P2 + D-Mannosyl-1-phosphoundecaprenol = GDP-D-mannose + Undecaprenyl phosphate

Names: MNXR76028

Source identifiers: BiGG PPM1
MetaNetX MNXR162301
